PPP2R2B: innate immunity interactions
Curated in InnateDB. Organism: Homo sapiens.

STAT5A physically associates with PPP2R2B gene (physical association; PPP2R2B DNA). chromatin immunoprecipitation array, CD4-positive, alpha-beta T cell, peripheral blood, PMID 24497979